GFPT1
Organism: Homo sapiens

Complexes listed under this subunit:
- GFPT1 x4 [PDB; PDB:6r4j, PDB:6svo, PDB:6zmj, PDB:6svp, PDB:6svm, PDB:6r4g, PDB:6r4i, PDB:6r4f]